EC 2.4.99.B6: lipopolysaccharide heptosyltransferase I (BRENDA)
Reaction: ADP-L-glycero-beta-D-manno-heptose + (3-deoxy-alpha-D-manno-oct-2-ulopyranosylonate)-(2->4)-(3-deoxy-alpha-D-manno-oct-2-ulopyranosylonate)-(2->6)-2-deoxy-2-[[(3R)-3-(dodecanoyloxy)tetradecanoyl]amino]-3-O-[(3R)-3-(tetradecanoyloxy)tetradecanoyl]-4-O-phospho-beta-D-glucopyranosyl-(1->6)-2-deoxy-3-O-[(3R)-3-hydroxytetradecanoyl]-2-[[(3R)-3-hydroxytetradecanoyl]amino]-1-O-phosphono-alpha-D-glucopyranose = ADP + alpha-L-glycero-D-manno-heptosyl-(1->5)-[(3-deoxy-alpha-D-manno-oct-2-ulopyranosylonate)-(2->4)]-(3-deoxy-alpha-D-manno-oct-2-ulopyranosylonate)-(2->6)-2-deoxy-2-[[(3R)-3-(dodecanoyloxy)tetradecanoyl]amino]}-3-O-[(3R)-3-(tetradecanoyloxy)tetradecanoyl]-4-O-phospho-beta-D-glucopyranosyl-(1->6)-2-deoxy-3-O-[(3R)-3-hydroxytetradecanoyl]-2-[[(3R)-3-hydroxytetradecanoyl]amino]-1-O-phosphono-alpha-D-glucopyranose
Class: Transferases > Glycosyltransferases > Transferring other glycosyl groups
Synonyms: HepI, heptosyltransferase I, heptosyltransferases I, liposaccharide heptosyltransferase WaaC, rfaC, waaC